MNXR180372: Phospholipase C

Reaction: Lecithin (MNXM1107699) + H2O (WATER) = H(+) (MNXM1) + phosphocholine (MNXM229) + 1,2-Diacyl-sn-glycerol (MNXM738572)
Mass and charge balanced.
EC numbers: 3.1.4.3 (phospholipase C)

The same reaction in each source database:
- ModelSEED rxn33778 (Phospholipase C; rxn517_v): H2O + Lecithin = H+ + Phosphocholine + 1,2-Diacyl-sn-glycerol
